NR2E3 (nuclear receptor subfamily 2, group E, member 3)
Signalling relations curated in SPIKE. Organism: Homo sapiens.

Interacts with: HDAC1 (IP) [PMID 17255935]; TBL3 (IP) [PMID 17255935]; DHX30 [PMID 17255935]; MYBBP1A (IP) [PMID 17255935]; E2F4 (IP) [PMID 17255935]; HDAC3 (IP) [PMID 17255935]; NCOR1 (IP) [PMID 17255935]; RBBP4 (IP) [PMID 17255935]; RBL1 (IP) [PMID 17255935]; RBBP7 (IP) [PMID 17255935]; RARA (IP) [PMID 10611353, 16713569]; SIN3A (IP) [PMID 17255935]; CDK9 (IP) [PMID 17255935]